Data on one enzyme class from the literature (BRENDA)
Reaction: (3S)-2,3-epoxy-2,3-dihydrosqualene = alpha-amyrin

Natural substrates and products:
- (3S)-2,3-epoxy-2,3-dihydrosqualene -> alpha-amyrin (PSM produces both alpha- and beta-amyrin in about 3 : 2 ratio together with at least six other minor triterpenes); Pisum sativum [Morita 2000]
- (3S)-2,3-epoxy-2,3-dihydrosqualene -> alpha-amyrin (the product alpha-amyrin is a precursor of ursolic acid); Malus domestica [Brendolise 2011]
- (S)-2,3-oxidosqualene <=> alpha-amyrin (via dammarenyl cation); Malus domestica [Andre 2016]
- (S)-2,3-oxidosqualene <=> beta-amyrin (via dammarenyl cation); Malus domestica [Andre 2016]
- (S)-2,3-oxidosqualene <=> lupeol (via dammarenyl cation); Malus domestica [Andre 2016]

Substrates and products:
- MdOSC1 is a mixed amyrin synthase, with a 5:1 ratio of alpha-amyrin to beta-amyrin. The alpha-amyrin to beta-amyrin to lupeol production ratio for MdOSC1 is 85:13:2; Malus domestica [Andre 2016]
- (3S)-2,3-epoxy-2,3-dihydrosqualene -> alpha-amyrin (product: isoform SITT1 produces 18% alpha-amyrin); Solanum lycopersicum [Wang 2011]
- (3S)-2,3-epoxy-2,3-dihydrosqualene -> alpha-amyrin (the mixed amyrin synthase produces both alpha- and beta-amyrin in a ration of 5:1); Malus domestica [Brendolise 2011]
- (S)-2,3-oxidosqualene -> alpha-amyrin + beta-amyrin (product: OSC1 produces a 5:1 ratio of alpha-amyrin to beta-amyrin); Malus domestica [Brendolise 2011]
- (S)-2,3-oxidosqualene -> delta-amyrin + beta-amyrin + alpha-amyrin + multiflorenol + psi-taraxasterol + taraxasterol + ? (product: isoform SITT1 produces 48% delta-amyrin, 13% beta-amyrin, 18% alpha-amyrin, and 3-7% each of multiflorenol, psi-taraxasterol, taraxasterol, and one unidentified triterpene alcohol isomer); Solanum lycopersicum [Wang 2011]
- alpha-amyrin + beta-amyrin -> (S)-2,3-oxidosqualene; Catharanthus roseus [Huang 2012]

Function:
- analysis of triterpenes from apple fruits in a collection of 20 contrasting apple cultivars, expression patterns of triterpene-related genes in different apple cultivars, overview; Malus domestica [Andre 2016]
- metabolism (CrAS is multifunctional 2,3-oxidosqualene cyclase (OSC) producing alpha- and beta-amyrin in a ratio of 2.5:1); Catharanthus roseus [Huang 2012]
- metabolism (MdOSC1 and MdOSC5 are key genes in apple fruit triterpene biosynthesis, analysis of biosynthetic pathway of triterpenic acids in apple, overview. The gene expression of MdOSC1 is linked to the concentrations of ursolic and oleanolic acid); Malus domestica [Andre 2016]
- metabolism (analysis of biosynthetic pathway of triterpenic acids in apple fruits, overview); Malus domestica [Andre 2016]
- metabolism (functional expressions of ObAS2 in Saccharomyces cerevisiae leads to the production of both alpha-amyrin and beta-amyrin but with a preference for alpha-amyrin); Ocimum basilicum [Misra 2014]
- physiological function (the enzyme is involved in the biosynthesis of pentacyclic triterpenes, which, in apple, account for 32-70% of the epicuticular waxes, depending on the cultivar); Malus domestica [Andre 2016]

Expression:
- up-regulated (high expression in leaves); Catharanthus roseus [Huang 2012]
- up-regulated (high expression in stem and leaves); Bacopa monnieri [Vishwakarma 2013]

Source tissue:
- epidermis; Malus domestica [Andre 2016]
- exocarp; Malus domestica [Brendolise 2011]
- floral primordium (weak expression in floral parts); Bacopa monnieri [Vishwakarma 2013]
- flower; Catharanthus roseus [Huang 2012]
- fruit; Solanum lycopersicum, Catharanthus roseus, Malus domestica [Wang 2011, Huang 2012, Andre 2016]
- fruit (exocarp); Malus domestica [Brendolise 2011]
- leaf (high expression); Bacopa monnieri [Vishwakarma 2013]
- leaf (highest expression); Catharanthus roseus [Huang 2012]
- root (weak expression); Bacopa monnieri [Vishwakarma 2013]
- stem; Catharanthus roseus [Huang 2012]
- stem (high expression); Bacopa monnieri [Vishwakarma 2013]

Variants:
- transient expression of MdOSC1 and MdOSC5 together with CYP716A175 confirms the ratio between the different triterpene backbones observed after transient expression of MdOSC1 and MDOSC5 alone, overview; Malus domestica [Andre 2016]

Molecular weight:
- 87620 Da (calculated from cDNA); Bacopa monnieri [Vishwakarma 2013]
- 87730 Da (calculated from cDNA); Catharanthus roseus [Huang 2012]

Cloning:
- expressed by transient expression in Nicotiana benthamiana leaves and by expression in the yeast Pichia methanolica; Malus domestica [Brendolise 2011]
- expressed in Escherichia coli; Bacopa monnieri [Vishwakarma 2013]
- expressed in Nicotiana benthamiana leaves and in Pichia methanolica; Malus domestica [Brendolise 2011]
- expressed in Saccharomyces cerevisiae mutant GIL77; Solanum lycopersicum [Wang 2011]
- expressed in yeast; Catharanthus roseus [Huang 2012]
- expression of PSM in ERG7 deficient yeast mutant GIL77; Pisum sativum [Morita 2000]
- functional expressions of ObAS1 in Saccharomyces cerevisiae leads to the production of beta-amyrin; Ocimum basilicum [Misra 2014]
- gene OSC1, DNA and amino acid sequence determination and analysis, sequence comparisons and phylogenetic analysis, quantitative real-time PCR expression analysis of the enzyme in apple fruits, functional recombinant expression in Nicotiana benthamiana via transformation by Agrobacterium tumefaciens strain GV3101 resulting in production of alpha-amyrin, beta-amyrin, and lupeol. MdOSC1 produces predominantly alpha-amyrin, beta-amyrin to a lesser extent, and small amounts of lupeol; Malus domestica [Andre 2016]
- gene OSC3, DNA and amino acid sequence determination and analysis, sequence comparisons and phylogenetic analysis, quantitative real-time PCR expression analysis of the enzyme in apple fruits, recombinant expression in Nicotiana benthamiana via transformation by Agrobacterium tumefaciens strain GV3101 resulting in production of alpha-amyrin, beta-amyrin, and lupeol; Malus domestica [Andre 2016]

Purification:
- thin-layer chromatography; Solanum lycopersicum [Wang 2011]

Enzyme: EC 5.4.99.40: alpha-amyrin synthase.
Class: Isomerases > Intramolecular transferases > Transferring other groups
Synonyms: 2,3-oxidosqualene alpha-amyrin cyclase, alpha amyrin synthase, alpha/beta amyrin synthase, BmOSC, MdOSC1, mixed amyrin synthase, multifunctional OSC, ObAS2, OSC, OSCPSM, Oxidosqualene cyclase, oxidosqualene cyclases, PSM, SlTTS1
BRENDA pathways: ginsenoside metabolism
KEGG pathways: Biosynthesis of secondary metabolites; Sesquiterpenoid and triterpenoid biosynthesis
MetaCyc pathways: alpha-amyrin biosynthesis; avenacin A-1 biosynthesis; ginsenosides biosynthesis; glycyrrhetinate biosynthesis; lupeol biosynthesis; mangrove triterpenoid biosynthesis; oleanolate biosynthesis; pentacyclic triterpene biosynthesis; soybean saponin I biosynthesis
Protein:
- Ocimum basilicum, Catharanthus roseus [Misra 2014, Huang 2012]
- cultivars MicroTom, M82, and Ailsa Craig; Solanum lycopersicum [Wang 2011]
- G0WVE6; Bacopa monnieri [Vishwakarma 2013]
- OSC1 (C7SCX0) (cultivar Royal Gala; OSC1 (C7SCX0): Royal Gala); Malus domestica [Brendolise 2011]
- OSC1 (C7SCX0), OSC3 (C7SCX2) (OSC1 (C7SCX0): hybrid; OSC3 (C7SCX2): hybrid, cultivars Merton Russet and Royal Gala, grown in New Zealand); Malus domestica [Andre 2016]
- OSCPSM (Q9LRH7); Pisum sativum [Morita 2000]
Names used:
- 2,3-oxidosqualene alpha-amyrin cyclase; Pisum sativum [Morita 2000]
- alpha amyrin synthase; Ocimum basilicum [Misra 2014]
- alpha-amyrin synthase; Malus domestica [Brendolise 2011]
- alpha/beta amyrin synthase; Malus domestica [Brendolise 2011]
- BmOSC (enzyme shows similarity with Olea europaea mixed amyrin synthase and Panax notoginseng dammarenediol synthase); Bacopa monnieri [Vishwakarma 2013]
- CrAS; Catharanthus roseus [Huang 2012]
- MdOSC1; Malus domestica [Brendolise 2011, Andre 2016]
- MdOSC3; Malus domestica [Andre 2016]
- mixed amyrin synthase; Malus domestica [Brendolise 2011]
- mixed amyrin synthase (a multifunctional enzyme which produces both alpha- and beta-amyrin (see EC 5.4.99.39, beta-amyrin synthase)); Pisum sativum [Morita 2000]
- multifunctional OSC; Solanum lycopersicum [Wang 2011]
- ObAS2 (a mixed amyrin synthase that produces both alpha-amyrin and beta-amyrin but it has a product preference for alpha-amyrin); Ocimum basilicum [Misra 2014]
- OPSC 1; Malus domestica [Andre 2016]
- OSC; Bacopa monnieri [Vishwakarma 2013]
- OSC (multifunctional OSC producing alpha- and beta-amyrin); Catharanthus roseus [Huang 2012]
- OSC1 (isoform); Malus domestica [Brendolise 2011]
- OSC3; Malus domestica [Andre 2016]
- OSC3 (isoform); Malus domestica [Brendolise 2011]
- OSCPSM; Pisum sativum [Morita 2000]
- Oxidosqualene cyclase; Bacopa monnieri [Vishwakarma 2013]
- oxidosqualene cyclases; Ocimum basilicum [Misra 2014]
- PSM; Pisum sativum [Morita 2000]
- SlTTS1; Solanum lycopersicum [Wang 2011]

References:
[Morita 2000] Morita, M.; Shibuya, M.; Kushiro, T.; Masuda, K.; Ebizuka, Y. Molecular cloning and functional expression of triterpene synthases from pea (Pisum sativum) new alpha-amyrin-producing enzyme is a multifunctional triterpene synthase (2000), Eur. J. Biochem., 267, 3453-3460.
[Brendolise 2011] Brendolise, C.; Yauk, Y.K.; Eberhard, E.D.; Wang, M.; Chagne, D.; Andre, C.; Greenwood, D.R.; Beuning, L.L. An unusual plant triterpene synthase with predominant alpha-amyrin-producing activity identified by characterizing oxidosqualene cyclases from Malus × domestica (2011), FEBS J., 278, 2485-2499.
[Wang 2011] Wang, Z.; Guhling, O.; Yao, R.; Li, F.; Yeats, T.H.; Rose, J.K.; Jetter, R. Two oxidosqualene cyclases responsible for biosynthesis of tomato fruit cuticular triterpenoids (2011), Plant Physiol., 155, 540-552.
[Vishwakarma 2013] Vishwakarma, R.K.; Sonawane, P.; Singh, S.; Kumari, U.; Ruby, U.; Khan, B.M. Molecular characterization and differential expression studies of an oxidosqualene cyclase (OSC) gene of Brahmi (Bacopa monniera) (2013), Physiol. Mol. Biol. Plants, 19, 547-553.
[Misra 2014] Misra, R.C.; Maiti, P.; Chanotiya, C.S.; Shanker, K.; Ghosh, S. Methyl jasmonate-elicited transcriptional responses and pentacyclic triterpene biosynthesis in sweet basil (2014), Plant Physiol., 164, 1028-1044.
[Huang 2012] Huang, L.; Li, J.; Ye, H.; Li, C.; Wang, H.; Liu, B.; Zhang, Y. Molecular characterization of the pentacyclic triterpenoid biosynthetic pathway in Catharanthus roseus (2012), Planta, 236, 1571-1581.
[Andre 2016] Andre, C.; Legay, S.; Deleruelle, A.; Nieuwenhuizen, N.; Punter, M.; Brendolise, C.; Cooney, J.; Lateur, M.; Hausman, J.; Larondelle, Y.; Laing, W. Multifunctional oxidosqualene cyclases and cytochrome P450 involved in the biosynthesis of apple fruit triterpenic acids (2016), New Phytol., 211, 1279-1294 .